Organism: Bos taurus
Type: enzyme
General function: Involved in heme binding

Associated metabolites:
Heme

Protein: MPO protein (gene MPO, UniProt A6QPT4, BMDBP01445)